adavosertib
Homo sapiens, Comparative Toxicogenomics Database, MeSH C549567

Adavosertib results in decreased phosphorylation of protein:
- CDK1, WEE1 (PMID 25125259)

Interactions in context:
- TP53 gene mutant form results in increased susceptibility to adavosertib (PMID 25125259)

Effects on cell and tissue processes:
- adavosertib results in increased positive regulation of apoptotic process, in Epithelial Cells, Cell Line, Tumor (PMID 25125259)
- TP53 gene mutant form promotes the reaction [adavosertib results in increased positive regulation of apoptotic process], in Epithelial Cells, Cell Line, Tumor (PMID 25125259)
- adavosertib results in increased positive regulation of cell death, in Mammary Glands, Human, Cell Line, Tumor (PMID 25330770)
- adavosertib results in increased positive regulation of mitotic cell cycle, in Epithelial Cells, Cell Line, Tumor (PMID 25125259)
- TP53 gene mutant form promotes the reaction [adavosertib results in increased positive regulation of mitotic cell cycle], in Epithelial Cells, Cell Line, Tumor (PMID 25125259)
